Gluconeogenesis in Haplochromis nubilus (Blue Victoria mouthbrooder) (Tilapia nubila)

Class: Carbohydrate biosynthesis

Member: Glucose-6-phosphatase catalytic subunit 1, gene g6pc1, UniProt O42153, EC 3.1.3.9
  D-glucose 6-phosphate + H2O = D-glucose + phosphate [RHEA:16689]
  Location: Endoplasmic reticulum membrane; Multi-pass membrane protein
  Function: Hydrolyzes glucose-6-phosphate to glucose in the endoplasmic reticulum. Forms with the glucose-6-phosphate transporter (SLC37A4/G6PT) the complex responsible for glucose production in the terminal step of glycogenolysis and gluconeogenesis. Hence, it is the key enzyme in homeostatic regulation of blood glucose levels.
  Evidence for the pathway: by similarity
